Organism: Anaeromyxobacter sp. (strain K)

Sub-pathway: D-glyceraldehyde 3-phosphate and glycerone phosphate from D-glucose
Step 2 of 4: Glucose-6-phosphate isomerase, gene pgi (AnaeK_3178), UniProt B4ULW4, EC 5.3.1.9
  alpha-D-glucose 6-phosphate = beta-D-fructose 6-phosphate [RHEA:11816]
  Location: Cytoplasm
  Evidence for the pathway: by sequence model

Sub-pathway: pyruvate from D-glyceraldehyde 3-phosphate
Step 2 of 5: Phosphoglycerate kinase, gene pgk (AnaeK_2336), UniProt B4UEJ2, EC 2.7.2.3
  (2R)-3-phosphoglycerate + ATP = (2R)-3-phospho-glyceroyl phosphate + ADP [RHEA:14801]
  Location: Cytoplasm
  Evidence for the pathway: by sequence model
Step 4 of 5: Enolase, gene eno (AnaeK_2217), UniProt B4UDM8, EC 4.2.1.11
  (2R)-2-phosphoglycerate = phosphoenolpyruvate + H2O [RHEA:10164]
  Cofactors: Mg(2+)
  Location: Cytoplasm. Secreted. Cell surface
  Evidence for the pathway: by sequence model

Pathway: glycolysis (carbohydrate degradation) in Anaeromyxobacter sp. (strain K).
